MNXR123985: reaction in the MetaNetX namespace

Reaction: [(Chol-P-GalNAc)-(Chol-P-GalNAc)-(GalNAc-Rib-ol)-P-Glc-AATGal]n-PP-undecaprenol (MNXM163704) [side 1] = [(Chol-P-GalNAc)-(Chol-P-GalNAc)-(GalNAc-Rib-ol)-P-Glc-AATGal]n-PP-undecaprenol (MNXM163704) [side 2]
Mass and charge balanced. Transport between compartments.
Compounds:
- [(Chol-P-GalNAc)-(Chol-P-GalNAc)-(GalNAc-Rib-ol)-P-Glc-AATGal]n-PP-undecaprenol (MNXM163704; metacycM:CPD-19337), C161H285N14O79P8*, charge -2, SMILES [*]O[C@@H]1[C@H](O)[C@@H](NC(C)=O)[C@@H](O[C@H]2[C@@H](O)[C@@H](COP(=O)([O-])OCC[N+](C)(C)C)O[C@@H](OC[C@H](O)[C@H](O)[C@@H](COP(=O)([O-])OC[C@H]3O[C@@H](O[C@H]4[C@@H]([NH3+])[C@@H](C)O[C@H](O[C@@H]5[C@H](O)[C@@H](NC(C)=O)[C@@H](O[C@H]6[C@@H](O)[C@@H](COP(=O)([O-])OCC[N+](C)(C)C)O[C@@H](OC[C@H](O)[C@H](O)[C@@H](COP(=O)([O-])OC[C@H]7O[C@@H](O[C@H]8[C@@H]([NH3+])[C@@H](C)O[C@@H](OP(=O)([O-])OP(=O)([O-])OC/C=C(/C)CC/C=C(/C)CC/C=C(/C)CC/C=C(/C)CC/C=C(/C)CC/C=C(/C)CC/C=C(/C)CC/C=C(/C)CC/C=C(\C)CC/C=C(\C)CCC=C(C)C)[C@@H]8NC(C)=O)[C@H](O)[C@@H](O)[C@@H]7O)O[C@H]7O[C@H](CO)[C@H](O)[C@H](O)[C@H]7NC(C)=O)[C@@H]6NC(C)=O)O[C@@H]5COP(=O)([O-])OCC[N+](C)(C)C)[C@@H]4NC(C)=O)[C@H](O)[C@@H](O)[C@@H]3O)O[C@H]3O[C@H](CO)[C@H](O)[C@H](O)[C@H]3NC(C)=O)[C@@H]2NC(C)=O)O[C@@H]1COP(=O)([O-])OCC[N+](C)(C)C

The same reaction in each source database:
- MetaCyc TRANS-RXN-318: [(Chol-P-GalNAc)-(Chol-P-GalNAc)-(GalNAc-Rib-ol)-P-Glc-AATGal]n-PP-undecaprenol [inside] => [(Chol-P-GalNAc)-(Chol-P-GalNAc)-(GalNAc-Rib-ol)-P-Glc-AATGal]n-PP-undecaprenol [outside]
- ModelSEED rxn42269: CPD-19337 [inside] = CPD-19337 [outside]
